YWHAH, tyrosine 3-monooxygenase/tryptophan 5-monooxygenase activation protein, eta (Homo sapiens)

Lipid-related gene in the LIPID MAPS Proteome Database (LMP006509). Gene ID 7533. UniProt Q04917.

Synonyms: YWHA1
Map Location: 22q12.3
Summary: This gene product belongs to the 14-3-3 family of proteins which mediate signal transduction by binding to phosphoserine-containing proteins. This highly conserved protein family is found in both plants and mammals, and this protein is 99% identical to the mouse, rat and bovine orthologs. This gene contains a 7 bp repeat sequence in its 5' UTR, and changes in the number of this repeat have been associated with early-onset schizophrenia and psychotic bipolar disorder. [provided by RefSeq, Jun 2009]
Function: Adapter protein implicated in the regulation of a large spectrum of both general and specialized signaling pathways. Binds to a large number of partners, usually by recognition of a phosphoserine or phosphothreonine motif. Binding generally results in the modulation of the activity of the binding partner. Negatively regulates the kinase activity of PDPK1.
Ptm: Phosphorylated on Ser-59 by protein kinase C delta type catalytic subunit in a sphingosine-dependent fashion.
Similarity: Belongs to the 14-3-3 family.
Subunit: Homodimer (By similarity). Interacts with many nuclear hormone receptors and cofactors including AR, ESR1, ESR2, MC2R, NR3C1, NRIP1, PPARBP and THRA. Interacts with ABL1 (phosphorylated form); the interaction retains it in the cytoplasm. Interacts with ARHGEF28 and CDK16 (By similarity). Weakly interacts with CDKN1B. Interacts with GAB2. Interacts with KCNK18 in a phosphorylation- dependent manner. Interacts with SAMSN1 (By similarity). Interacts with the 'Ser-241' phosphorylated form of PDPK1. {ECO
Tissue Specificity: Expressed mainly in the brain and present in other tissues albeit at lower levels.
KEGG pathways: Epstein-Barr virus infection; Hippo signaling pathway; PI3K-Akt signaling pathway; Viral carcinogenesis
GO function: enzyme binding (IPI); glucocorticoid receptor binding (IPI); insulin-like growth factor receptor binding (ISS); ion channel binding (IPI); protein domain specific binding (ISS); protein heterodimerization activity (IPI); sodium channel regulator activity (IDA)
GO process: apoptotic process (TAS); glucocorticoid catabolic process (IDA); glucocorticoid receptor signaling pathway (IDA); intracellular protein transport (ISS); intrinsic apoptotic signaling pathway (TAS); membrane depolarization during action potential (IDA); membrane organization (TAS); negative regulation of dendrite morphogenesis (ISS); positive regulation of protein insertion into mitochondrial membrane involved in apoptotic signaling pathway (TAS); positive regulation of transcription, DNA-templated (IDA); regulation of neuron differentiation (ISS); regulation of sodium ion transmembrane transporter activity (IDA); regulation of sodium ion transport (IDA); regulation of synaptic plasticity (ISS); substantia nigra development (IEP)
GO component: cytoplasm (ISS); cytoplasmic vesicle membrane (TAS); cytosol (TAS); extracellular vesicular exosome (IDA); intercalated disc (IC); plasma membrane (IDA)
Domains: 14-3-3 protein; 14-3-3 protein, conserved site; 14-3-3_domain